Pathway figure: Biochemical pathways of the pathogen secretion system and proteins expression
Paper: Plant-bacterium interactions analyzed by proteomics. Amber Afroz, et al. Front Plant Sci. 2013;4:21. PMC3573209, Figure 2

Caption: Biochemical pathways of the pathogen secretion system and proteins expression. The TCA cycle, gluconeogenesis/glycolysis, Entner–Doudoroff pathway and the Pentose Phosphate pathway are shown. Circles indicate proteins that have been detected at the transcriptomics and/or proteomics level. Abbreviations: PP, Pentose Phosphate; PTS, phosphoenol pyruvate-carbohydrate phosphotransferase system; G, glucose; F, fructose; PEP, phosphoenol pyruvate; TCA, tricarboxylic acid; OAA, oxaloacetate; T6SS, type VI secretion system; T4SS, type IV secretion system; T3SS, type III secretion system; T2SS, type II secretion system; EF-Tu, elongation factor thermo unstable; SOD, superoxide dismutase; HSP, heat shock protein; CWDE, cell wall degrading enzymes.
